fructose-6-phosphate
Macaca fascicularis, Comparative Toxicogenomics Database, MeSH C027618

Effects on cell and tissue processes:
- fructose-6-phosphate results in increased gluconeogenesis, in Hepatocytes, Cells, Cultured (PMID 32004540)
- [Moxifloxacin inhibits the reaction [[Sodium Lactate co-treated with Pyruvates] results in increased gluconeogenesis]] which results in decreased abundance of fructose-6-phosphate, in Hepatocytes, Cells, Cultured (PMID 32004540)
